TPM4 (tropomyosin 4)
Signalling relations curated in SPIKE. Organism: Homo sapiens.

Member of: Tropomyosins (family)
Interacts with: PACSIN1 (Y2H) [PMID 20936779]; TRIP6 (IP) [PMID 16713569]